Curated chemical-gene interactions, Comparative Toxicogenomics Database
Organism: Rattus norvegicus

Interactions in context:
- the compound inhibits the reaction [Streptozocin results in decreased activity of CAT protein] (PMID 32662907)
- the compound inhibits the reaction [Streptozocin results in decreased expression of HMOX1 mRNA] (PMID 32662907)
- the compound inhibits the reaction [Streptozocin results in decreased expression of HMOX1 protein] (PMID 32662907)
- the compound inhibits the reaction [Streptozocin results in decreased expression of IL10 mRNA] (PMID 32662907)
- the compound inhibits the reaction [Streptozocin results in decreased expression of IL10 protein] (PMID 32662907)
- the compound inhibits the reaction [Streptozocin results in decreased expression of INS1 protein] (PMID 32662907)
- the compound inhibits the reaction [Streptozocin results in increased expression of KEAP1 mRNA] (PMID 32662907)
- the compound inhibits the reaction [Streptozocin results in increased expression of KEAP1 protein] (PMID 32662907)
- the compound inhibits the reaction [Streptozocin results in increased expression of MMP2 mRNA] (PMID 32662907)
- the compound inhibits the reaction [Streptozocin results in decreased expression of NFE2L2 mRNA] (PMID 32662907)
- the compound inhibits the reaction [Streptozocin results in decreased expression of NFE2L2 protein] (PMID 32662907)
- the compound inhibits the reaction [Streptozocin results in decreased expression of NQO1 mRNA] (PMID 32662907)
- the compound inhibits the reaction [Streptozocin results in decreased expression of TIMP1 mRNA] (PMID 32662907)
- the compound inhibits the reaction [Streptozocin results in increased expression of TNF mRNA] (PMID 32662907)

Effects on cell and tissue processes:
- the compound inhibits the reaction [Streptozocin results in decreased glutathione peroxidase activity], in Retina (PMID 32662907)
- the compound inhibits the reaction [[Streptozocin affects lipid catabolic process] which results in increased abundance of Malondialdehyde], in Retina (PMID 32662907)
- the compound inhibits the reaction [Streptozocin results in decreased superoxide dismutase activity], in Retina (PMID 32662907)

Compound: rhapontin (MeSH C023538)
